# Penitrem A
KEGG compound C20070

Properties
* Formula: C37H44ClNO6
* Exact mass: 633.2857
* Mol weight: 634.20

Classification
* Natural toxins > Fungal toxins > Mycotoxins > Indole diterpene alkaloids

Cross-references
* CAS: 12627-35-9
* PubChem: 254741160
* ChEBI: 176948
* KNApSAcK: C00023567
